Retinol-binding
Organism: Homo sapiens
Source: UniProt keyword, keyword

Members (10):
C8G, CRABP1, CRABP2, RBP1, RBP2, RBP4, RBP5, RBP7, RLBP1, STRA6